Type: fusion protein
Organism: Homo sapiens

Targets:
[this fusion protein] up-regulates the activity of NRAS (indirect). PMID 8402896
[this fusion protein] down-regulates the activity of CASP3 (indirect). PMID 11684015
[this fusion protein] down-regulates the activity of Caspase 3 complex (complex) (indirect). PMID 11684015
[this fusion protein] up-regulates the activity of GRB2 by binding; regulator modified by phosphorylation:Tyr177. PMID 8402896, PMID 11726515
[this fusion protein] up-regulates CRKL by phosphorylation at Tyr207. PMID 9053848
[this fusion protein] up-regulates the activity of CSF2RA/CSF2RB (complex) by phosphorylation. PMID 14500898, PMID 8758906
[this fusion protein] up-regulates the activity of CSF2RB by phosphorylation. PMID 8758906
[this fusion protein] up-regulates CTNNB1 by phosphorylation at Tyr654. PMID 17318191
[this fusion protein] up-regulates the activity of JAK2 by phosphorylation at Tyr1007. PMID 11593427
[this fusion protein] up-regulates the activity of RAD51 by phosphorylation at Tyr315. PMID 11684015
[this fusion protein] up-regulates the activity of RAD52 by phosphorylation at Tyr104. PMID 23836560
[this fusion protein] up-regulates the activity of STAT5A by phosphorylation. PMID 8642285
[this fusion protein] up-regulates the activity of USP7 by phosphorylation at Tyr243. PMID 24317448
[this fusion protein] up-regulates VAV1 by phosphorylation. PMID 11790798
[this fusion protein] down-regulates the activity of BCR by phosphorylation at Tyr177, Tyr360, Tyr328. PMID 8622703, PMID 9467953
[this fusion protein] down-regulates BCR by phosphorylation at Tyr283, Tyr360. PMID 8622703
[this fusion protein] down-regulates CTNNB1 by phosphorylation at Tyr86. PMID 17318191
[this fusion protein] down-regulates the activity of GRB2 by phosphorylation at Tyr52, Tyr37, Tyr209, Tyr7. PMID 20554525
[this fusion protein] down-regulates GRB2 by phosphorylation at Tyr209. PMID 11726515
[this fusion protein] down-regulates the activity of RHOA by phosphorylation at Tyr34, Tyr66. PMID 23027962
[this fusion protein] acts, with unknown effect, on GRB2 by phosphorylation at Tyr160. PMID 20554525
[this fusion protein] acts, with unknown effect, on LASP1 by phosphorylation at Tyr171. PMID 24913448

Regulator: BCR-ABL
Identifier: SIGNOR-FP6